Organism: Homo sapiens

Ligands in cell-cell communication lists:
1. TNFSF14 (Tumor necrosis factor ligand superfamily member 14): listed by Baccin 2019 (via LIANA), CellCall (via LIANA), CellChatDB (via LIANA), CellChatDB v2, CellPhoneDB (via LIANA), CellPhoneDB v5, CellTalkDB, Cellinker (via LIANA), ConnectomeDB2025, EMBRACE (via LIANA), Guide to Pharmacology (via LIANA), HPMR (via LIANA), ICELLNET (via LIANA), ICELLNET v2, Kirouac 2010 (via LIANA), LIANA consensus, LRdb, NicheNet v1, NicheNet v2, OmniPath ligrecextra, Pavlicev 2017, Qiao 2014, Ramilowski 2015, connectomeDB2020, iTALK; LIGHT signalling; secreted signaling; KEGG: hsa04060; Signaling by Tumor necrosis factor; ligand-receptor; Cytokine: TNF; plasma membrane; secreted ligand; literature supported; stimulation; checkpoint; PMID 11239407, 10894944, 11390428, 9462508, 27982078, 10318773, 16189514, 11164894, 34709351, 10799510, 26977880
2. LTA (Lymphotoxin-alpha): listed by Baccin 2019 (via LIANA), CellCall (via LIANA), CellChatDB (via LIANA), CellChatDB v2, CellPhoneDB (via LIANA), CellPhoneDB v5, CellTalkDB, Cellinker (via LIANA), ConnectomeDB2025, EMBRACE (via LIANA), Guide to Pharmacology (via LIANA), ICELLNET (via LIANA), ICELLNET v2, LIANA consensus, LRdb, NicheNet v1, NicheNet v2, OmniPath ligrecextra, Pavlicev 2017, Qiao 2014, Ramilowski 2015, connectomeDB2020, iTALK; LT signalling; secreted signaling; KEGG: hsa04060; Signaling by Tumor necrosis factor; ligand-receptor; Cytokine: TNF; secreted ligand; literature supported; stimulation; PMID 7995952, 9153189, 9462508, 11164894, 16189514
3. BTLA (B- and T-lymphocyte attenuator): listed by Baccin 2019 (via LIANA), CellChatDB (via LIANA), CellChatDB v2, CellPhoneDB v5, CellTalkDB, Cellinker (via LIANA), ConnectomeDB2025, EMBRACE (via LIANA), Guide to Pharmacology (via LIANA), ICELLNET (via LIANA), ICELLNET v2, LIANA consensus, LRdb, NicheNet v1, NicheNet v2, OmniPath ligrecextra, Ramilowski 2015, connectomeDB2020, iTALK; BTLA signalling; secreted signaling; Signaling by Tumor necrosis factor; ligand-receptor; Checkpoint: TNF; plasma membrane ligand; literature supported; checkpoint; PMID 21941365, 31204070, 15568026, 12796776, 22437870, 16131544, 21982860, 16169851
4. TNFSF13 (Tumor necrosis factor ligand superfamily member 13): listed by Baccin 2019 (via LIANA), CellPhoneDB (via LIANA), CellTalkDB, Cellinker (via LIANA), ConnectomeDB2025, EMBRACE (via LIANA), LIANA consensus, LRdb, NicheNet v1, NicheNet v2, OmniPath ligrecextra, Qiao 2014, Ramilowski 2015, connectomeDB2020, iTALK; plasma membrane; secreted ligand; literature supported; predicted; PMID 10706119
5. CD160 (CD160 antigen): listed by CellChatDB v2, CellPhoneDB v5, CellTalkDB, Cellinker (via LIANA), ConnectomeDB2025, ICELLNET (via LIANA), ICELLNET v2, NicheNet v2, connectomeDB2020; CD160 signalling; cell-cell contact; Signaling by Tumor necrosis factor; adhesion-adhesion; Checkpoint: TNF; secreted ligand; PMID 21959263, 18193050
6. MIF (Macrophage migration inhibitory factor): listed by CellPhoneDB (via LIANA), LIANA consensus, NicheNet v1, Qiao 2014; predicted
7. FCAR (Immunoglobulin alpha Fc receptor): listed by Cellinker (via LIANA), NicheNet v2
8. A2M (Alpha-2-macroglobulin): listed by NicheNet v1; predicted
9. APP (Amyloid-beta precursor protein): listed by NicheNet v1; predicted
10. BY55: listed by LRdb; PMID 21959263
11. LRFN5 (Leucine-rich repeat and fibronectin type-III domain-containing protein 5): listed by NicheNet v2
12. tumor necrosis factor (ligand) superfamily, member 14 (TNFSF14 / LIGHT): listed by Kirouac 2010

Receptor: TNFRSF14
Protein name: Tumor necrosis factor receptor superfamily member 14